Reaction: (2Z,6E)-farnesyl-diphosphate diphosphate-lyase (cyclizing, (-)-alpha-cedrene-forming)
KEGG reaction R13311

[Equation]
2-cis,6-trans-Farnesyl diphosphate <=> (-)-alpha-Cedrene + Diphosphate

[Compounds]
Diphosphate (C00013, H4P2O7)
2-cis,6-trans-Farnesyl diphosphate (C16826, C15H28O7P2)
(-)-alpha-Cedrene (C22909, C15H24)

[Enzymes]
(-)-alpha-cedrene synthase (EC 4.2.3.227)
